MNXR130381: 3alpha-hydroxysteroid 3-dehydrogenase (Si-specific)

Reaction: 1,4-naphthoquinone (MNXM1363365) + NADPH (MNXM738702) = 1,4-Dihydronaphthalen-4-ol-1-one (MNXM165433) + NADP(+) (MNXM5)
Not balanced or not checked.
Compounds:
- 1,4-naphthoquinone (MNXM1363365; chebi:27418), C10H6O2, charge 0, SMILES O=C1C=CC(=O)C2=CC=CC=C12
- NADPH (MNXM738702; chebi:57783), C21H26N7O17P3, charge -4, SMILES NC(=O)C1=CN([C@@H]2O[C@H](COP(=O)([O-])OP(=O)([O-])OC[C@H]3O[C@@H](N4C=NC5=C4N=CN=C5N)[C@H](OP(=O)([O-])[O-])[C@@H]3O)[C@@H](O)[C@H]2O)C=CC1
- 1,4-Dihydronaphthalen-4-ol-1-one (MNXM165433; sabiorkM:26347)
- NADP(+) (MNXM5; chebi:58349), C21H25N7O17P3, charge -3, SMILES NC(=O)C1=CC=C[N+]([C@@H]2O[C@H](COP(=O)([O-])OP(=O)([O-])OC[C@H]3O[C@@H](N4C=NC5=C4N=CN=C5N)[C@H](OP(=O)([O-])[O-])[C@@H]3O)[C@@H](O)[C@H]2O)=C1
EC numbers: 1.1.1.50 (3alpha-hydroxysteroid 3-dehydrogenase (Si-specific))

The same reaction in each source database:
- SABIO-RK 11284: H+ + NADPH + 1,4-Naphthoquinone = NADP+ + 1,4-Dihydronaphthalen-4-ol-1-one
